EC 3.5.1.116: ureidoglycolate amidohydrolase (BRENDA)
Reaction: (S)-ureidoglycolate + H2O = glyoxylate + 2 NH3 + CO2
Class: Hydrolases > Acting on carbon-nitrogen bonds, other than peptide bonds > In linear amides
Synonyms: (S)-ureidoglycine aminohydrolase, (S)-ureidoglycolate amidohydrolase, allA, amidase, ureidoglycolate, AtUAH, UAH, UGDA, UGLYAH, ureidoglycolate amidohydrolase, ureidoglycolate hydrolase
BRENDA pathways: allantoin degradation
KEGG pathways: Microbial metabolism in diverse environments; Purine metabolism
MetaCyc pathways: allantoin degradation to glyoxylate II

Protein in Arabidopsis thaliana: studied in [Werner 2010, Werner 2013]; UAH (Q8VXY9) [Percudani 2013, Shin 2012, Shin 2014]
Natural substrates and products in Arabidopsis thaliana: (S)-ureidoglycolate + H2O -> glyoxylate + 2 NH3 + CO2 [Werner 2013, Shin 2014]; (S)-ureidoglycolate + H2O -> 2 NH3 + CO2 + glyoxylate [Percudani 2013]
Substrates and products in Arabidopsis thaliana: in Arabidopsis, S-ureidoglycolate is hydrolyzed to glyoxylate, carbon dioxide and two molecules of ammonia by UAUAH [Werner 2010]; (S)-ureidoglycolate + H2O -> 2 NH3 + CO2 + glyoxylate (a hydrolytic reaction caused by the attack of water to the amidic bond of ureidoglycolate, with formation of carbamate and hydroxyglycine as primary products) [Percudani 2013]; (S)-ureidoglycolate + H2O -> glyoxylate + 2 NH3 + CO2 (substrate (S)-ureidoglycine is bound to the Mn2+ ion at the active site of homooctameric enzyme, conversion of (S)-ureidoglycine into (S)-ureidoglycolate in an enantioselective manner, binding mode, overview) [Shin 2012]; (S)-ureidoglycolate + H2O -> glyoxylate + 2 NH3 + CO2 (via the reaction intermediate (S)-hydroxyglycine, enzyme binding structure of substrate, intermediate, and product, overview) [Shin 2014]; substrate specificity, overview [Shin 2014]
Metals and ions in Arabidopsis thaliana: Mn2+ (substrate (S)-ureidoglycine is bound to the Mn2+ ion at the active site of homooctameric enzyme. The Mn2+ ion acts as a molecular anchor to bind (S)-ureidoglycine, and its binding mode dictates the enantioselectivity of the reaction) [Shin 2012]; Mn2+ (Mn2+ is required for maximum catalytic activity. The bimetal reaction center of the enzyme is located at the pocket enclosed by the catalytic domain, dimerization domain, and other structural elements from a different subunit, structure, overview) [Shin 2014]
KM in Arabidopsis thaliana: 1.77 mM for (S)-ureidoglycolate (pH 7.4, 30°C, wild-type enzyme) [Shin 2012]; 2.3 mM for (S)-ureidoglycolate (pH 7.4, 30°C, Y252F) [Shin 2012]; 3.46 mM for (S)-ureidoglycolate (pH 7.4, 30°C, K291R) [Shin 2012]; steady-state kinetic analysis of wild-type and mutant enzymes [Shin 2014]; 0.0113 mM for (S)-ureidoglycolate (wild-type enzyme, pH 8.5, 30°C) [Shin 2014]; 0.021 mM for (S)-ureidoglycolate (mutant Y423F, pH 8.5, 30°C) [Shin 2014]; 0.033 mM for (S)-ureidoglycolate (mutant H424N, pH 8.5, 30°C) [Shin 2014]; 700 mM for (S)-ureidoglycolate (mutant Q257N, pH 8.5, 30°C) [Shin 2014]; 840 mM for (S)-ureidoglycolate (mutant H290Q, pH 8.5, 30°C) [Shin 2014]
kcat in Arabidopsis thaliana: 73 s-1 for (S)-ureidoglycolate (pH 7.4, 30°C, Y252F) [Shin 2012]; 493 s-1 for (S)-ureidoglycolate (pH 7.4, 30°C, K291R) [Shin 2012]; 761 s-1 for (S)-ureidoglycolate (pH 7.4, 30°C, wild-type enzyme) [Shin 2012]; 0.05 s-1 for (S)-ureidoglycolate (mutant Q257N, pH 8.5, 30°C) [Shin 2014]; 0.23 s-1 for (S)-ureidoglycolate (mutant H424N, pH 8.5, 30°C) [Shin 2014]; 0.37 s-1 for (S)-ureidoglycolate (mutant H290Q, pH 8.5, 30°C) [Shin 2014]; 0.59 s-1 for (S)-ureidoglycolate (mutant Y423F, pH 8.5, 30°C) [Shin 2014]; 1.43 s-1 for (S)-ureidoglycolate (wild-type enzyme, pH 8.5, 30°C) [Shin 2014]
kcat/KM in Arabidopsis thaliana: 32 mM-1 s-1 for (S)-ureidoglycolate (pH 7.4, 30°C, Y252F) [Shin 2012]; 143 mM-1 s-1 for (S)-ureidoglycolate (pH 7.4, 30°C, K291R) [Shin 2012]; 429 mM-1 s-1 for (S)-ureidoglycolate (pH 7.4, 30°C, wild-type enzyme) [Shin 2012]; 0.08 mM-1 s-1 for (S)-ureidoglycolate (mutant Q257N, pH 8.5, 30°C) [Shin 2014]; 0.43 mM-1 s-1 for (S)-ureidoglycolate (mutant H290Q, pH 8.5, 30°C) [Shin 2014]; 7 mM-1 s-1 for (S)-ureidoglycolate (mutant H424N, pH 8.5, 30°C) [Shin 2014]; 28 mM-1 s-1 for (S)-ureidoglycolate (mutant Y423F, pH 8.5, 30°C) [Shin 2014]; 126.5 mM-1 s-1 for (S)-ureidoglycolate (wild-type enzyme, pH 8.5, 30°C) [Shin 2014]
Function in Arabidopsis thaliana: metabolism ((S)-ureidoglycine aminohydrolase plays a key role in the ureide pathway of purine catabolism of plants and some bacteria) [Shin 2012]; the Mn2+ ion acts as a molecular anchor to bind (S)-ureidoglycine, and its binding mode dictates the enantioselectivity of the reaction. Kinetic analysis characterizes the functional roles of the active site residues, including the Mn2+ ion binding site and residues in the vicinity of (S)-ureidoglycine, structure of the enzyme and its possible catalytic mechanism, overview. The crystal structure of monomeric AtUGlyAH, which contains the ordered residues Pro39 to Leu298, is composed of 19 beta-strands and 4 short 310-helices. Residues Tyr287 and Lys291 are essential for enzyme activity, possibly by dictating the orientation of the ureido and carboxyl groups of the substrate, respectively [Shin 2012]; metabolism (the enzyme is involved in the plant ureide pathway, overview) [Shin 2014]; amino acid and structure comparisons, e.g. to allantoate amidinohydrolase, enzyme monomer structure modeling, overview. Monomeric AtUAH (Asn54 to Asp476) is composed of 13 alpha-helices, 12 beta-strands, and 2 short 310-helices. It folds largely into two structural domains: a catalytic domain (residues 54-275 and 392-476) and a dimerization domain (residues 276-391) that is inserted between beta6 and alpha11 of the catalytic domain. The two structural domains are connected by a so-called hinge region (residues 273-275 and 392-394), structure-function analysis, overview. The catalytic domain exhibits an alpha/beta/alpha-folded architecture. Substrate specificity in the (S)-ureidoglycolate amidohydrolase is a function of interactions more complex than those conferred by a single active-site residue [Shin 2014]
Localisation in Arabidopsis thaliana: endoplasmic reticulum (predominant localisation) [Werner 2013]; Golgi apparatus [Werner 2013]; endoplasmic reticulum [Shin 2012]; endoplasmic reticulum (sequences of endoplasmic reticulum-targeting signals comprise residues 1-25) [Shin 2014]
Source tissue in Arabidopsis thaliana: leaf [Werner 2013]
Variants in Arabidopsis thaliana: E235A (site-directed mutagenesis, inactive mutant) [Shin 2012]; E235Q (site-directed mutagenesis, inactive mutant) [Shin 2012]; H237A (site-directed mutagenesis, inactive mutant) [Shin 2012]; H241A (site-directed mutagenesis, inactive mutant) [Shin 2012]; K291A (site-directed mutagenesis, inactive mutant) [Shin 2012]; Q275A (site-directed mutagenesis, inactive mutant) [Shin 2012]; Y287A (site-directed mutagenesis, inactive mutant) [Shin 2012]; Y287F (site-directed mutagenesis, inactive mutant) [Shin 2012]; D149A (site-directed mutagenesis, inactive mutant) [Shin 2014]; D149N (site-directed mutagenesis, inactive mutant) [Shin 2014]; D351A (site-directed mutagenesis, inactive mutant) [Shin 2014]; E183A (site-directed mutagenesis, inactive mutant) [Shin 2014]; E183A (site-directed mutagenesis, inactive mutant, crystal structure analysis) [Shin 2014]; E183D (site-directed mutagenesis, inactive mutant) [Shin 2014]; E183Q (site-directed mutagenesis, inactive mutant) [Shin 2014]; E184A (site-directed mutagenesis, inactive mutant) [Shin 2014]; H138A (site-directed mutagenesis, inactive mutant) [Shin 2014]; H254A (site-directed mutagenesis, inactive mutant) [Shin 2014]; H290A (site-directed mutagenesis, inactive mutant) [Shin 2014]; H290N (site-directed mutagenesis, inactive mutant) [Shin 2014]; H290Q (site-directed mutagenesis, the mutant shows reduced activity compared to the wild-type enzyme) [Shin 2014]; H424N (site-directed mutagenesis, the mutant shows reduced activity compared to the wild-type enzyme) [Shin 2014]; H448A (site-directed mutagenesis, inactive mutant) [Shin 2014]; conferring an allantoate amidinohydrolase-like activity on the enzyme by redesigning the size of the (S)-ureidoglycolate amidohydrolase active site and modifying the substrate specifiicty is not successfull by simply relieving the possible steric hindrance of Tyr423 to the incoming pro-S ureido group in allantoate.The AtUAH Y423G mutant is inactive with allantoate. Substrate specificity in the (S)-ureidoglycolate amidohydrolase is a function of interactions more complex than those conferred by a single active-site residue [Shin 2014]; N340A (site-directed mutagenesis, almost inactive mutant) [Shin 2014]; N340D (site-directed mutagenesis, inactive mutant) [Shin 2014]; Q257A (site-directed mutagenesis, inactive mutant) [Shin 2014]; Q257E (site-directed mutagenesis, inactive mutant) [Shin 2014]; Q257N (site-directed mutagenesis, the mutant shows reduced activity compared to the wild-type enzyme) [Shin 2014]
Variants in Arabidopsis thaliana: R353A (site-directed mutagenesis, inactive mutant) [Shin 2014]; R353K (site-directed mutagenesis, inactive mutant) [Shin 2014]; Y423A (site-directed mutagenesis, inactive mutant) [Shin 2014]; Y423F (site-directed mutagenesis, the mutant shows reduced activity compared to the wild-type enzyme) [Shin 2014]
Subunits in Arabidopsis thaliana: homooctamer (8 * 30200, SDS-PAGE, an octameric functional unit) [Shin 2012]; the monomer structure is in the bicupin fold of the beta-barrel [Shin 2012]
Molecular weight in Arabidopsis thaliana: 30200 Da (8 * 30200, SDS-PAGE, an octameric functional unit) [Shin 2012]; 200000 Da (above, gel filtration) [Shin 2012]
pH optimum in Arabidopsis thaliana: 7.4 (assay at) [Shin 2012]; 8.5 (assay at) [Shin 2014]
Temperature optimum in Arabidopsis thaliana: 30 °C (assay at) [Shin 2012, Shin 2014]
Crystal structure in Arabidopsis thaliana: seleno-L-methionine-substituted wild-type or N-terminally truncated mutant enzymes, hanging drop vapor diffusion method, mixing of 10 mg/ml protein in 50 mM Tris, pH 7.4, 1 mM MnCl2, and 5 mM DTT, with crystallization solution containing 0.1 M phosphate citrate, pH 4.2, 10% w/v PEG 3000, 0.2 M NaCl or with 0.1 M HEPES, pH 7.5, 7% w/v PEG 8000, 8% v/v ethylene glycol, 22°C, X-ray diffraction structure determination and analysis at 3.30 A resolution, molecular replacement, molecular modeling [Shin 2012]; wild-type enzyme and mutant E183A complexed with substrate, reaction intermediate, and product, sitting drop vapor diffusion method, mixing of 10 mg/ml protein in 50 mM Tris, pH 7.4, 1 mM MnCl2, and 5 mM DTT, with crystallization buffer of 0.1 M 4-morpholineethanesulfonic acid, pH 6.5, and 12% w/v PEG 20000, at 22°C, crystals of the AtUAH binary complex with substrate or reaction intermediate by co-crystallization of mutant E183A with a (S)-ureidoglycolate, from a crystallization solution containing 0.2 M calcium acetate hydrate, 20% w/v PEG 3350, 1 mM MnCl2, and 5 or 2 mM, respectively, (S)-ureidoglycolate, X-ray diffraction structure determination and analysis at 1.45-2.20 A resolution [Shin 2014]
Cloning in Arabidopsis thaliana: expressed in Nicotiana benthamiana leaf epidermal cells [Werner 2013]; recombinant expression of wild-type seleno-L-methionine-substituted, N-terminally His-tagged enzyme and enzyme mutants in Escherichia coli strain BL21(DE3) [Shin 2012]; recombinant expression of seleno-L-methionine-substituted, N-terminally His-tagged enzyme in Escherichia coli strain BL21(DE3) [Shin 2014]
Purification in Arabidopsis thaliana: recombinant seleno-L-methionine-substituted, N-terminally His-tagged enzyme from Escherichia coli strain BL21(DE3) by immobilized metal affinity chromatography, tag cleavage by TEV protease, followed by dialysis and gel filtration [Shin 2012]; recombinant seleno-L-methionine-substituted, N-terminally His-tagged enzyme from Escherichia coli strain BL21(DE3) by immobilized metal affinity achromatography, tag cleavage by TEV protease, followed by dialysis and gel filtration [Shin 2014]
Names used in Arabidopsis thaliana: AtUAH [Werner 2010]; UAH [Werner 2013, Percudani 2013, Shin 2014]; ureidoglycolate hydrolase [Percudani 2013]; (S)-ureidoglycine aminohydrolase [Shin 2012]; UGLYAH [Shin 2012]; (S)-ureidoglycolate amidohydrolase [Shin 2014]

Protein in Phaseolus vulgaris: studied in [Wells 1991]
Natural substrates and products in Phaseolus vulgaris: ureidoglycolate + H2O -> glyoxylate + NH3 + CO2 [Wells 1991]
Metals and ions in Phaseolus vulgaris: Ca2+ (slight increase of activity) [Wells 1991]; Fe2+ (slight increase of activity) [Wells 1991]; Mg2+ (slight increase of activity) [Wells 1991]; Mn2+ (activates, maximal activity at 0.2 mM) [Wells 1991]; Zn2+ (activates) [Wells 1991]
Inhibitors (-) in Phaseolus vulgaris: EDTA [Wells 1991]; Ni2+ (slight) [Wells 1991]
KM in Phaseolus vulgaris: 2 mM for ureidoglycolate (in presence of Mn2+) [Wells 1991]; 5.4 mM for ureidoglycolate (in absence of Mn2+) [Wells 1991]
Localisation in Phaseolus vulgaris: peroxisome [Wells 1991]
Source tissue in Phaseolus vulgaris: fruit [Wells 1991]
Molecular weight in Phaseolus vulgaris: 300000 Da (gel filtration) [Wells 1991]
pH optimum in Phaseolus vulgaris: 7.5-8.5 [Wells 1991]
Thermal stability in Phaseolus vulgaris: 40 °C (15 min, in absence of Mn2+, 60% loss of activity) [Wells 1991]; 50 °C (15 min, in abesence of Mn2+, 88% loss of activity) [Wells 1991]; 60 °C (15 min, in presence of 2 mM Mn2+, stable) [Wells 1991]; 70 °C (15 min, in presence of 2 mM Mn2+, 97% loss of activity) [Wells 1991]
Stability in Phaseolus vulgaris: Mn2+ stabilizes against heat inactivation [Wells 1991]

Protein in Glycine max: Merr. cv. Williams [Winkler 1988]; studied in [Werner 2013, Percudani 2013]
Natural substrates and products in Glycine max: ureidoglycolate + H2O -> glyoxylate + NH3 + CO2 (enzyme plays a role in allantoate catabolism) [Winkler 1988]; (S)-ureidoglycolate + H2O -> glyoxylate + 2 NH3 + CO2 [Werner 2013]; (S)-ureidoglycolate + H2O -> 2 NH3 + CO2 + glyoxylate [Percudani 2013]
Substrates and products in Glycine max: ureidoglycolate + H2O -> glyoxylate + NH3 + CO2 [Winkler 1988]; (S)-ureidoglycolate + H2O -> 2 NH3 + CO2 + glyoxylate (a hydrolytic reaction caused by the attack of water to the amidic bond of ureidoglycolate, with formation of carbamate and hydroxyglycine as primary products) [Percudani 2013]
KM in Glycine max: 0.085 mM for ureidoglycolate [Winkler 1988]; 0.04 mM for (S)-ureidoglycolate (at pH 7.0 and 37°C) [Werner 2013]
kcat in Glycine max: 17 s-1 for (S)-ureidoglycolate (at pH 7.0 and 37°C) [Werner 2013]
kcat/KM in Glycine max: 430 mM-1 s-1 for (S)-ureidoglycolate (at pH 7.0 and 37°C) [Werner 2013]
Specific activity in Glycine max: 20 µmol/min/mg (at pH 7.0 and 37°C) [Werner 2013]
Localisation in Glycine max: endoplasmic reticulum (predominant localisation) [Werner 2013]; Golgi apparatus [Werner 2013]
Source tissue in Glycine max: seed coat (from developing bean) [Winkler 1988]; leaf [Werner 2013]
Molecular weight in Glycine max: enzyme forms a complex with allantoate amidohydrolase [Winkler 1988]
Cloning in Glycine max: expressed in Nicotiana benthamiana leaf epidermal cells [Werner 2013]
Names used in Glycine max: UAH [Werner 2013]; ureidoglycolate hydrolase [Percudani 2013]

Protein in Oryza sativa: studied in [Werner 2013]
Natural substrates and products in Oryza sativa: (S)-ureidoglycolate + H2O -> glyoxylate + 2 NH3 + CO2 [Werner 2013]
KM in Oryza sativa: 0.188 mM for (S)-ureidoglycolate (at pH 7.0 and 37°C) [Werner 2013]
kcat in Oryza sativa: 55 s-1 for (S)-ureidoglycolate (at pH 7.0 and 37°C) [Werner 2013]
kcat/KM in Oryza sativa: 295 mM-1 s-1 for (S)-ureidoglycolate (at pH 7.0 and 37°C) [Werner 2013]
Specific activity in Oryza sativa: 64 µmol/min/mg (at pH 7.0 and 37°C) [Werner 2013]
Localisation in Oryza sativa: endoplasmic reticulum (predominant localisation) [Werner 2013]; Golgi apparatus [Werner 2013]
Source tissue in Oryza sativa: leaf [Werner 2013]
Cloning in Oryza sativa: expressed in Nicotiana benthamiana leaf epidermal cells [Werner 2013]
Names used in Oryza sativa: UAH [Werner 2013]

Protein in Oryza sativa Japonica Group: UAH (Q2QMN7) [Li 2015]
Expression in Oryza sativa Japonica Group: up-regulated (low-temperature-induced expression of rice ureidoglycolate amidohydrolase is mediated by a C-repeat/dehydration-responsive element that specifically interacts with rice C-repeat-binding factor 3) [Li 2015]
Names used in Oryza sativa Japonica Group: OsUAH [Li 2015]

Names used in Escherichia coli: allA [Werner 2010]; ureidoglycolate amidohydrolase [Werner 2010]

References:
[Wells 1991] Wells, X.E.; Lees, E.M. Ureidoglycolate amidohydrolase from developing French bean fruits (Phaseolus vulgaris [L.].) (1991), Arch. Biochem. Biophys., 287, 151-159.
[Winkler 1988] Winkler, R.G.; Blevins, D.G.; Randall, D.D. Ureide catabolism in soybean. III. Ureidoglycolate amidohydrolase and allantoate amidohydrolase are activities of an allantoate degrading enzyme complex (1988), Plant Physiol., 86, 1084-1088.
[Werner 2010] Werner, A.; Romeis, T.; Witte, C. Ureide catabolism in Arabidopsis thaliana and Escherichia coli (2010), Nat. Chem. Biol., 6, 19-21.
[Werner 2013] Werner, A.K.; Medina-Escobar, N.; Zulawski, M.; Sparkes, I.A.; Cao, F.Q.; Witte, C.P. The ureide-degrading reactions of purine ring catabolism employ three amidohydrolases and one aminohydrolase in Arabidopsis, soybean, and rice (2013), Plant Physiol., 163, 672-681.
[Percudani 2013] Percudani, R.; Carnevali, D.; Puggioni, V. Ureidoglycolate hydrolase, amidohydrolase, lyase: how errors in biological databases are incorporated in scientific papers and vice versa (2013), Database (Oxford), 2013, bat071.
[Shin 2012] Shin, I.; Percudani, R.; Rhee, S. Structural and functional insights into (S)-ureidoglycine aminohydrolase, key enzyme of purine catabolism in Arabidopsis thaliana (2012), J. Biol. Chem., 287, 18796-18805.
[Shin 2014] Shin, I.; Han, K.; Rhee, S. Structural insights into the substrate specificity of (S)-ureidoglycolate amidohydrolase and its comparison with allantoate amidohydrolase (2014), J. Mol. Biol., 426, 3028-3040.
[Li 2015] Li, J.; Qin, R.Y.; Li, H.; Xu, R.F.; Yang, Y.C.; Ni, D.H.; Ma, H.; Li, L.; Wei, P.C.; Yang, J.B. Low-temperature-induced expression of rice ureidoglycolate amidohydrolase is mediated by a C-repeat/dehydration-responsive element that specifically interacts with rice C-repeat-binding factor 3 (2015), Front. Plant Sci., 6, 1011 .